Organism: Rhizobium meliloti (strain 1021) (Ensifer meliloti) (Sinorhizobium meliloti)

Sub-pathway: 7,8-dihydroneopterin triphosphate from GTP
Step 1 of 1: GTP cyclohydrolase 1, gene folE (R01420), UniProt Q92QB4, EC 3.5.4.16
  GTP + H2O = 7,8-dihydroneopterin 3'-triphosphate + formate + H(+) [RHEA:17473]
  Evidence for the pathway: by sequence model

Pathway: 7,8-dihydroneopterin triphosphate biosynthesis (cofactor biosynthesis) in Rhizobium meliloti (strain 1021) (Ensifer meliloti) (Sinorhizobium meliloti).
